# RORC (RAR related orphan receptor C)

Organism: Homo sapiens
Source: PhosphoSitePlus regulatory sites

Modified sites with a known effect (2):
- K192 acetylation: SYSNNLAkAGLNGAS | function: molecular association, regulation; acetylation; intracellular localization | process: transcription, induced | note: SIRT6 promotes RORC recruitment to the IL-17A  promoter inducing transcription of IL-17A, causing airway remodeling and severe asthma | PMID 38135684
- S205 phosphorylation: ASCHLEYsPERGKAE | process: transcription, altered | PMID 35294872

Protein type: DNA-binding; Nuclear receptor; Transcription factor
UniProt: P51449
